MNXR123728: reaction in the MetaNetX namespace

Reaction: 19-hydroxytestosterone + a reduced flavin + O2 = 19-oxotestosterone + an oxidized flavin + 2 H2O
Not balanced or not checked.
Compounds:
- 19-hydroxytestosterone (MNXM1104220; chebi:798), C19H28O3, charge 0, SMILES C[C@]12CC[C@H]3[C@@H](CCC4=CC(=O)CC[C@@]43CO)[C@@H]1CC[C@@H]2O
- a reduced flavin (MNXM728238; chebi:62787), C12H11N4O2*, charge 0, SMILES [*]N1C2=CC(C)=C(C)C=C2NC2=C1NC(=O)NC2=O
- O2 (MNXM735438; chebi:15379), O2, charge 0, SMILES O=O
- 19-oxotestosterone (MNXM3143; chebi:75308), C19H26O3, charge 0, SMILES C[C@]12CC[C@H]3[C@@H](CCC4=CC(=O)CC[C@@]43C=O)[C@@H]1CC[C@@H]2O
- an oxidized flavin (MNXM729100; chebi:60531), C12H8N4O2*, charge -1, SMILES [*]N1C2=CC(C)=C(C)C=C2N=C2C(=O)[N-]C(=O)N=C21
- H2O (WATER; mnx:WATER), H2O, charge 0, SMILES [H]O[H]

The same reaction in each source database:
- MetaCyc RXN66-348: 19-hydroxytestosterone + a reduced [NADPH-hemoprotein reductase] + dioxygen => 19-oxo-testosterone + an oxidized [NADPH-hemoprotein reductase] + 2 H2O
